MNXR120119: [Wnt protein] O-palmitoleoyl transferase

Reaction: (9Z)-hexadecenoyl-CoA + a [Wnt protein]-L-serine = O-[(9Z)-hexadecenoyl]serine residue + CoA
Mass and charge balanced.
EC numbers: 2.3.1.250 ([Wnt protein] O-palmitoleoyl transferase)

The same reaction in each source database:
- MetaCyc RXN-16481: palmitoleoyl-CoA + a [Wnt protein]-L-serine => coenzyme A + a [Wnt protein]-O-palmitoleoyl-L-serine
